SynGO synapse annotation of Eps15
GO-CAM causal activity model. Organism: Rattus norvegicus.
Rationale: Figure 4: Confocal imaging of hippocampal neuronal cultures with co-staining for Homer1c-mCherry and EPS15-GFP show this protein is localized at the postsynapse. Instead of GFP tagging, endogenous EPS15 was also tagged using CRISPR/Cas-9. Figure 5: time-lapse experiments on neurons co-expressing Homer1c and fluorophore-tagged EPS15 showed high association with PSDs. Figure 6: to dissect the spatial organization of endocytic proteins relative to the clathrin structure at the endocytic zone (EZ), authors used two-color single-molecule localization microscopy (SMLM). Halo-CLCa co-transfected with GFP-tagged EPS15 showed that it was often distributed in smaller patches around and sometimes within the EZ marked by CLCa.. Experimental description: M&M: "Hippocampal cultures were prepared from brain of embryonic day 18 (E18) Wistar rats (both genders) as described before (Scheefhals et al., 2019)" "The knock-in constructs for GFP-Eps15, GFP-Itsn1 and GFP-Dyn2 were designed and cloned as described previously (Willems et al., 2020)" GFP-Eps15 was a gift from Dr. Van Bergen en Henegouwen.

Annotated activities:
1. activity of Eps15 [cell-based assay, confocal microscopy, knockout, over expression analysis, super-resolution microscopy: PMID 35072626]
   occurs in: postsynaptic endocytic zone (part of hippocampal formation) [PMID 35072626]

Gene products: Eps15